Ortholog: ferredoxin hydrogenase gamma subunit
KEGG ortholog K06441
EC: 1.12.7.2

## Reactions catalysed
- 2 Reduced ferredoxin + 2 H+ <=> Hydrogen + 2 Oxidized ferredoxin (R00019)

## Functional classification
- KEGG Orthology (KO) > Not Included in Pathway or Brite > Unclassified: metabolism > Enzymes with EC numbers
- Enzymes > 1. Oxidoreductases > 1.12  Acting on hydrogen as donor > 1.12.7  With an iron-sulfur protein as acceptor > 1.12.7.2  ferredoxin hydrogenase

## Cross-references
- GO: 0008901

## References
- Pan G et al. Characterization of a [2Fe-2S] protein encoded in the iron-hydrogenase operon of Thermotoga maritima. J Biol Inorg Chem 8:469-74 (2003) doi:10.1007/s00775-002-0439-y
